Pathway figure: Antipsychotic drug mechanisms: links between therapeutic effects, metabolic side effects and the insulin signaling pathway
Paper: Antipsychotic drug mechanisms: links between therapeutic effects, metabolic side effects and the insulin signaling pathway. RR Girgis, et al. Mol Psychiatry. ;13(10):918-929. PMC3618283, F2
Automatic matches of the figure's words to Homo sapiens gene names (unchecked): AKT3, AKT2, AKT1, ARRB2

Caption: Working model of the Akt/β-arrestin 2 (βArr2)/protein phosphatase 2A (PP2A) signaling complex formed in response to activation of dopamine (DA) receptors (D2R) leading to Akt inactivation in the mouse striatum (adapted and modified with permission from Beaulieu et al.).
